HDAC2: innate immunity interactions
Curated in InnateDB. Organism: Homo sapiens.

EED physically associates with HDAC2 (physical association). anti bait coimmunoprecipitation, epithelial cell, prostate gland, PMID 24457600
RNF2 (RING1B) physically associates with HDAC2 (physical association). anti bait coimmunoprecipitation, epithelial cell, prostate gland, PMID 24457600